3 reactions in ModelSEED biochemistry, ordered through shared intermediates.

1. rxn42449 | unnamed reaction | NADPH + O2 + H+ + Arachidonate => H2O + NADP + (15R)-hydroxyeicosapentaenoate
2. rxn46092 | unnamed reaction | O2 + (15R)-hydroxyeicosapentaenoate => 15 epi-lipoxin B4
3. rxn47836 | unnamed reaction | O2 + (15R)-hydroxyeicosapentaenoate => 15 epi-lipoxin A4

Name of this MetaCyc pathway: aspirin-triggered lipoxin biosynthesis
Classes: Hormone Biosynthesis